CFAP69 (Homo sapiens): relations recorded in Comparative Toxicogenomics Database
This database curates links between chemicals and genes. Its gene-to-gene pairs are inferred by rule, often only because both genes are linked to the same chemical, so the cited papers may not show a direct effect.

CFAP69 has its expression controlled by NOG [PMID 27188386].
CFAP69 is affected by 2,3,7,8-tetrachlorodibenzodioxine [PMID 22298810]; N(alpha)-methyl-L-tryptophan [PMID 31054353]; aflatoxin B1 [PMID 27153756]; all-trans-retinoic acid [PMID 33167477]; aristolochic acid A [PMID 33212167]; benzo[a]pyrene [PMID 22316170, 27901495]; bisphenol A [PMID 27685785, 31601247]; butanal [PMID 26079696]; calcitriol [PMID 21592394]; cisplatin [PMID 27392435]; copper(II) sulfate [PMID 19549813]; cyclosporin A [PMID 25562108]; dorsomorphin [PMID 27188386]; folic acid [PMID 21867686]; fulvestrant [PMID 31601247]; methyl methanesulfonate [PMID 23649840]; methylmercury chloride [PMID 28001369]; nickel sulfate [PMID 22714537]; pentanal [PMID 26079696]; perfluorooctane-1-sulfonic acid [PMID 27153767]; potassium chromate [PMID 22714537]; sodium arsenite [PMID 34032870]; sunitinib [PMID 31533062]; testosterone [PMID 21592394]; valproic acid [PMID 19101580, 26272509, 27188386, 29154799].